Homocysteine
Bos taurus, Comparative Toxicogenomics Database, MeSH D006710

Effects on cell and tissue processes:
- [Vitamin B 12 affects amino acid biosynthetic process] which results in increased abundance of Homocysteine, in Plasma (PMID 17582128)
